A KEGG ortholog group

Reactions catalysed:
  D-Alanine + 2-Oxoglutarate <=> Pyruvate + D-Glutamate (R01148)
  D-Amino acid + Pyruvate <=> 2-Oxo acid + D-Alanine (R01344)
  D-Phenylalanine + 2-Oxoglutarate <=> Phenylpyruvate + D-Glutamate (R01582)
  D-Ornithine + 2-Oxo acid <=> 5-Amino-2-oxopentanoic acid + D-Amino acid (R02459)
  D-Lysine + 2-Oxo acid <=> 6-Amino-2-oxohexanoate + D-Amino acid (R02851)
  D-Arginine + 2-Oxo acid <=> 5-Guanidino-2-oxopentanoate + D-Amino acid (R02924)
  D-Aspartate + (4R)-4-Hydroxy-2-oxoglutarate <=> Oxaloacetate + L-erythro-4-Hydroxyglutamate (R05053)

Pathways:
  Lysine degradation (map00310)
  Arginine and proline metabolism (map00330)
  Phenylalanine metabolism (map00360)
  D-Amino acid metabolism (map00470)
  Metabolic pathways (map01100)
  Microbial metabolism in diverse environments (map01120)

Functional classification:
  KEGG Orthology (KO) > Brite Hierarchies > Protein families: metabolism > Amino acid related enzymes
  Enzymes > 2. Transferases > 2.6  Transferring nitrogenous groups > 2.6.1  Transaminases > 2.6.1.21  D-amino-acid transaminase
  Amino acid related enzymes > Aminotransferase (transaminase) > Class IV

Name of this ortholog: D-alanine transaminase
KEGG ortholog K00824
Symbol: dat
EC: 2.6.1.21

Genes in model organisms:
  Bacillus subtilis subsp. subtilis 168: dat

Cross-references:
  COG: COG0115
  GO: 0047810

References:
  Fotheringham IG et al. Characterization of the genes encoding D-amino acid transaminase and glutamate racemase, two D-glutamate biosynthetic enzymes of Bacillus sphaericus ATCC 10208. J Bacteriol 180:4319-23 (1998) PMID:9696787
